Reaction: dTDP-4-oxo-2,6-dideoxy-alpha-D-glucose <-> dTDP-4-oxo-2,6-dideoxy-L-glucose (SABIO-RK)